EHD2: pathway-derived functional interactions
Reactome functional interaction network. Organism: Homo sapiens.

EHD2 is functionally linked, without direction, to [same complex, shared input] RBSN.